Caption: The Frizilator and the reversal generator are shown to the right of the dashed vertical line. That circuit is always active and it regulates swarming. The C-signal, which appears shortly after starvation induces fruiting body development, is a 17 kDa cell surface protein. Cells must make end-to-end contact with each other to transmit the signal. The C-signal transduction pathway is shown to the left of the dashed vertical line. FruA, a response regulator, that has been activated by C-signaling is symbolized FruA*. It may include FruA∼P.
Paper: Myxobacteria, Polarity, and Multicellular Morphogenesis. Dale Kaiser, et al. Cold Spring Harb Perspect Biol. 2010 Aug;2(8):a000380. PMC2908774, F6
Pathway figure: The Frizilator and the reversal generator are shown to the right of the dashed vertical line
